Curated chemical-gene interactions, Comparative Toxicogenomics Database (part 4 of 8)
Organism: Rattus norvegicus

- the compound affects the reaction [INS1 protein affects the expression of SNAP23 protein] (PMID 28526321)
- the compound inhibits the reaction [Glucose results in increased secretion of INS1 protein] (PMID 25280772)
- the compound inhibits the reaction [INS1 protein results in increased abundance of Glycogen] (PMID 28526321)
- the compound inhibits the reaction [INS1 protein results in increased expression of SLC2A4 protein] (PMID 28526321)
- the compound inhibits the reaction [INS1 protein results in increased metabolism of Glucose] (PMID 30940548)
- the compound inhibits the reaction [INS1 protein results in increased phosphorylation of IRS1 protein] (PMID 28526321)
- the compound inhibits the reaction [INS1 protein results in increased phosphorylation of TBC1D4 protein] (PMID 28526321)
- the compound inhibits the reaction [INS1 protein results in increased uptake of Deoxyglucose] (PMID 28526321)
- the compound results in decreased expression of and results in decreased secretion of INS1 protein (PMID 25280772)
- [INS1 protein co-treated with the compound] results in decreased expression of and results in decreased phosphorylation of INSR protein (PMID 28526321)
- [INS1 protein co-treated with the compound] results in decreased expression of IRS1 protein (PMID 28526321)
- [INS1 protein co-treated with the compound] results in decreased expression of RAB8A protein (PMID 28526321)
- [INS1 protein co-treated with the compound] results in decreased expression of SLC2A4 protein (PMID 28526321)
- [INS1 protein co-treated with the compound] results in decreased expression of SRC protein (PMID 28526321)
- [INS1 protein co-treated with the compound] results in decreased expression of STX4 protein (PMID 28526321)
- [INS1 protein co-treated with the compound] results in decreased expression of STXBP4 protein (PMID 28526321)
- [INS1 protein co-treated with the compound] results in increased expression of STXBP3 protein (PMID 28526321)
- [INS1 protein co-treated with the compound] results in increased phosphorylation of SLC2A4 protein (PMID 28526321)
- [diethyl phthalate co-treated with the compound co-treated with Dibutyl Phthalate co-treated with diisononyl phthalate co-treated with butylbenzyl phthalate] results in increased expression of INSIG1 mRNA (PMID 31240115)
- [Dibutyl Phthalate co-treated with the compound] results in decreased expression of INSL3 (PMID 17400582)
- [the compound co-treated with ethylene dimethanesulfonate] results in decreased expression of INSL3 mRNA (PMID 23064086)
- [diisobutyl phthalate co-treated with Dibutyl Phthalate co-treated with butylbenzyl phthalate co-treated with the compound co-treated with diisononyl phthalate] results in decreased expression of INSL3 mRNA (PMID 37788136)
- taxifolin inhibits the reaction [the compound results in decreased expression of INSL3 mRNA] (PMID 36198370)
- taxifolin inhibits the reaction [the compound results in decreased expression of INSL3 protein] (PMID 36198370)
- 4,6-dimorpholino-N-(4-nitrophenyl)-1,3,5-triazin-2-amine inhibits the reaction [the compound results in decreased expression of INSR mRNA] (PMID 35460826)
- 4,6-dimorpholino-N-(4-nitrophenyl)-1,3,5-triazin-2-amine inhibits the reaction [the compound results in decreased expression of INSR protein] (PMID 35460826)
- [Ascorbic Acid co-treated with Vitamin E] inhibits the reaction [the compound results in increased expression of INSR mRNA] (PMID 21911000)
- the compound results in decreased expression of and results in decreased phosphorylation of INSR protein (PMID 25280772)
- Verapamil inhibits the reaction [the compound results in decreased expression of INSR mRNA] (PMID 35460826)
- Verapamil inhibits the reaction [the compound results in decreased expression of INSR protein] (PMID 35460826)
- [the compound co-treated with Genistein] results in increased expression of IPO7 mRNA (PMID 32533902)
- [Ascorbic Acid co-treated with Vitamin E] inhibits the reaction [the compound results in decreased expression of IRS1 protein] (PMID 21911000)
- [Ascorbic Acid co-treated with Vitamin E] inhibits the reaction [the compound results in decreased phosphorylation of IRS1 protein] (PMID 21911000)
- the compound results in decreased expression of and results in decreased phosphorylation of IRS1 protein (PMID 30565266)
- [bisphenol A co-treated with the compound co-treated with Dibutyl Phthalate] affects the methylation of IRX5 promoter (PMID 23359474)
- [bisphenol A co-treated with the compound co-treated with Dibutyl Phthalate] affects the methylation of ISCA2 promoter (PMID 23359474)
- [bisphenol A co-treated with the compound co-treated with Dibutyl Phthalate] affects the methylation of ITGA7 promoter (PMID 23359474)
- [Dietary Fats co-treated with the compound] promotes the reaction [JAK2 protein binds to STAT5A protein] (PMID 31732953)
- [Dietary Fats co-treated with the compound] promotes the reaction [JAK2 protein binds to STAT5B protein] (PMID 31732953)
- [the compound co-treated with Dietary Fats] affects the expression of JAK2 mRNA (PMID 31732953)
- the compound results in increased expression of and affects the phosphorylation of JAK3 protein (PMID 27827939)
- [bisphenol A co-treated with the compound co-treated with Dibutyl Phthalate] affects the methylation of KCNJ2 promoter (PMID 23359474)
- [bisphenol A co-treated with the compound co-treated with Dibutyl Phthalate] affects the methylation of KCNN2 promoter (PMID 23359474)
- [bisphenol A co-treated with the compound co-treated with Dibutyl Phthalate] affects the methylation of KCNN3 promoter (PMID 23359474)
- [bisphenol A co-treated with the compound co-treated with Dibutyl Phthalate] affects the methylation of KDM2B promoter (PMID 23359474)
- [the compound co-treated with Oxygen] results in decreased expression of KDR mRNA (PMID 28576411)
- [Genistein co-treated with the compound] results in decreased expression of KHDRBS2 mRNA (PMID 36674726)
- [diethyl phthalate co-treated with the compound co-treated with Dibutyl Phthalate co-treated with diisononyl phthalate co-treated with diisobutyl phthalate co-treated with butylbenzyl phthalate] affects the expression of KIF5A protein (PMID 37690569)
- [diethyl phthalate co-treated with the compound co-treated with Dibutyl Phthalate co-treated with diisononyl phthalate co-treated with diisobutyl phthalate co-treated with butylbenzyl phthalate] results in decreased expression of KIF5A mRNA (PMID 37690569)
- [diethyl phthalate co-treated with the compound co-treated with Dibutyl Phthalate co-treated with diisononyl phthalate co-treated with diisobutyl phthalate co-treated with butylbenzyl phthalate] results in decreased expression of KIF5C mRNA (PMID 31199487)
- [BMS 754807 co-treated with the compound] results in decreased expression of KISS1 mRNA (PMID 31212184)
- BMS 754807 inhibits the reaction [the compound results in increased expression of KISS1 protein] (PMID 31212184)
- [Sirolimus co-treated with the compound] results in decreased expression of KISS1 mRNA (PMID 31212184)
- Sirolimus inhibits the reaction [the compound results in increased expression of KISS1 protein] (PMID 31212184)
- [BMS 754807 co-treated with the compound] results in decreased expression of KISS1R mRNA (PMID 31212184)
- [Sirolimus co-treated with the compound] results in decreased expression of KISS1R mRNA (PMID 31212184)
- Sirolimus inhibits the reaction [the compound results in increased expression of KISS1R protein] (PMID 31212184)
- [the compound co-treated with Genistein] results in decreased expression of KIT mRNA (PMID 25031359)
- [the compound co-treated with Genistein] results in increased expression of KITLG mRNA (PMID 32533902)
- [bisphenol A co-treated with the compound co-treated with Dibutyl Phthalate] affects the methylation of KLHDC3 promoter (PMID 23359474)
- [Genistein co-treated with the compound] results in increased expression of KLHL13 mRNA (PMID 36674726)
- [bisphenol A co-treated with the compound co-treated with Dibutyl Phthalate] affects the methylation of KLHL14 promoter (PMID 23359474)
- [Genistein co-treated with the compound] results in decreased expression of KRT86 mRNA (PMID 36674726)
- [Genistein co-treated with the compound] results in decreased expression of KRTAP10-7 mRNA (PMID 36674726)
- [diethyl phthalate co-treated with the compound co-treated with Dibutyl Phthalate co-treated with diisononyl phthalate co-treated with diisobutyl phthalate co-treated with butylbenzyl phthalate] results in decreased expression of L1CAM mRNA (PMID 31199487, 37690569)
- [diethyl phthalate co-treated with the compound co-treated with Dibutyl Phthalate co-treated with diisononyl phthalate co-treated with diisobutyl phthalate co-treated with butylbenzyl phthalate] results in increased expression of L1CAM protein (PMID 37690569)
- [diethyl phthalate co-treated with the compound co-treated with Dibutyl Phthalate co-treated with diisononyl phthalate co-treated with diisobutyl phthalate co-treated with butylbenzyl phthalate] results in decreased expression of LCN2 mRNA (PMID 31199487)
- [bisphenol A co-treated with the compound co-treated with Dibutyl Phthalate] affects the methylation of LDB1 promoter (PMID 23359474)
- Quercetin inhibits the reaction [the compound results in decreased activity of LDHC protein] (PMID 25882133)
- [Clofibrate co-treated with the compound] results in increased expression of LDLR mRNA (PMID 9207284)
- [Genistein co-treated with the compound] results in decreased expression of LDOC1 mRNA (PMID 36674726)
- [the compound co-treated with Dietary Fats] affects the secretion of LEP protein (PMID 31262386)
- [the compound co-treated with Dietary Fats] results in increased expression of LEP mRNA (PMID 33166671)
- [the compound co-treated with Dietary Fats] results in increased expression of LEP protein (PMID 33166671)
- Baclofen inhibits the reaction [the compound results in increased expression of LHB protein] (PMID 29774754)
- [the compound results in decreased secretion of Testosterone] which results in increased secretion of LHB protein (PMID 19528224)
- [the compound co-treated with ethylene dimethanesulfonate] results in decreased expression of LHCGR mRNA (PMID 23064086)
- [bisphenol A co-treated with the compound co-treated with Dibutyl Phthalate] affects the methylation of LHX4 promoter (PMID 23359474)
- [bisphenol A co-treated with the compound co-treated with Dibutyl Phthalate] affects the methylation of LHX6 promoter (PMID 23359474)
- [the compound co-treated with Genistein] results in increased expression of LIF mRNA (PMID 32533902)
- [Genistein co-treated with the compound] results in increased expression of LMNB2 mRNA (PMID 36674726)
- [diethyl phthalate co-treated with the compound co-treated with Dibutyl Phthalate co-treated with diisononyl phthalate co-treated with diisobutyl phthalate co-treated with butylbenzyl phthalate] results in decreased expression of LONRF2 mRNA (PMID 31199487)
- [the compound co-treated with Genistein] results in increased expression of LOX mRNA (PMID 32533902)
- [bisphenol A co-treated with the compound co-treated with Dibutyl Phthalate] affects the methylation of LRG1 promoter (PMID 23359474)
- [diethyl phthalate co-treated with the compound co-treated with Dibutyl Phthalate co-treated with diisononyl phthalate co-treated with diisobutyl phthalate co-treated with butylbenzyl phthalate] results in decreased expression of LRRC4B mRNA (PMID 31199487)
- [Dibutyl Phthalate co-treated with the compound co-treated with vinclozolin co-treated with prochloraz co-treated with procymidone co-treated with Linuron co-treated with epoxiconazole co-treated with Dichlorodiphenyl Dichloroethylene] results in decreased expression of LRRC7 mRNA (PMID 25607892)
- [diethyl phthalate co-treated with the compound co-treated with Dibutyl Phthalate co-treated with diisononyl phthalate co-treated with diisobutyl phthalate co-treated with butylbenzyl phthalate] results in decreased expression of LYNX1 mRNA (PMID 31199487)
- [the compound co-treated with Genistein] results in increased expression of MACF1 mRNA (PMID 32533902)
- [bisphenol A co-treated with the compound co-treated with Dibutyl Phthalate] affects the methylation of MAFF promoter (PMID 23359474)
- [bisphenol A co-treated with the compound co-treated with Dibutyl Phthalate] affects the methylation of MAGI2 promoter (PMID 23359474)
- [Dibutyl Phthalate co-treated with the compound co-treated with vinclozolin co-treated with prochloraz co-treated with procymidone co-treated with Linuron co-treated with epoxiconazole co-treated with Dichlorodiphenyl Dichloroethylene] results in increased expression of MAGI2 mRNA (PMID 25607892)
- the compound affects the localization of and affects the lipidation of MAP1LC3B protein (PMID 32710958)
- the compound results in increased lipidation of and results in increased localization of MAP1LC3B protein (PMID 31262386)
- Zinc inhibits the reaction [the compound results in decreased phosphorylation of MAP2K1 protein] (PMID 35841924)
- Zinc inhibits the reaction [the compound results in decreased phosphorylation of MAP2K2 protein] (PMID 35841924)
- [the compound co-treated with Genistein] results in increased expression of MAP3K7 mRNA (PMID 32533902)
- [diethyl phthalate co-treated with the compound co-treated with Dibutyl Phthalate co-treated with diisononyl phthalate co-treated with diisobutyl phthalate co-treated with butylbenzyl phthalate] results in decreased expression of MAP6 mRNA (PMID 31199487)
- Zinc inhibits the reaction [the compound results in decreased phosphorylation of MAPK1 protein] (PMID 35841924)
- [bisphenol A co-treated with the compound co-treated with Dibutyl Phthalate] affects the methylation of MAPK11 promoter (PMID 23359474)
- Zinc inhibits the reaction [the compound results in decreased phosphorylation of MAPK3 protein] (PMID 35841924)
- [the compound co-treated with Genistein] results in decreased expression of MAPT mRNA (PMID 32533902)
- [diethyl phthalate co-treated with the compound co-treated with Dibutyl Phthalate co-treated with diisononyl phthalate co-treated with diisobutyl phthalate co-treated with butylbenzyl phthalate] results in decreased expression of MAPT mRNA (PMID 31199487)
- [bisphenol A co-treated with the compound co-treated with Dibutyl Phthalate] affects the methylation of MARF1 promoter (PMID 23359474)
- [bisphenol A co-treated with the compound co-treated with Dibutyl Phthalate] affects the methylation of MAT2A promoter (PMID 23359474)
- [bisphenol A co-treated with the compound co-treated with Dibutyl Phthalate] affects the methylation of MCOLN1 promoter (PMID 23359474)
- [Dibutyl Phthalate co-treated with the compound co-treated with vinclozolin co-treated with prochloraz co-treated with procymidone co-treated with Linuron co-treated with epoxiconazole co-treated with Dichlorodiphenyl Dichloroethylene] results in increased expression of MDGA2 mRNA (PMID 25607892)
- [bisphenol A co-treated with the compound co-treated with Dibutyl Phthalate] affects the methylation of METAP2 promoter (PMID 23359474)
- Hesperidin inhibits the reaction [the compound results in decreased expression of MIR126B mRNA] (PMID 32050098)
- [diethyl phthalate co-treated with the compound co-treated with Dibutyl Phthalate co-treated with diisononyl phthalate co-treated with diisobutyl phthalate co-treated with butylbenzyl phthalate] results in increased expression of MIR141 (PMID 31199487)
- [the compound co-treated with diisononyl phthalate co-treated with Dibutyl Phthalate] affects the expression of MIR15B (PMID 36226823)
- Hesperidin inhibits the reaction [the compound results in increased expression of MIR181A2 mRNA] (PMID 32050098)
- [diethyl phthalate co-treated with the compound co-treated with Dibutyl Phthalate co-treated with diisononyl phthalate co-treated with diisobutyl phthalate co-treated with butylbenzyl phthalate] results in increased expression of MIR184 (PMID 31199487)
- [diethyl phthalate co-treated with the compound co-treated with Dibutyl Phthalate co-treated with diisononyl phthalate co-treated with diisobutyl phthalate co-treated with butylbenzyl phthalate] results in increased expression of MIR184 mRNA (PMID 35762964)
- [the compound co-treated with diisononyl phthalate co-treated with Dibutyl Phthalate] affects the expression of MIR34A (PMID 36226823)
- [diethyl phthalate co-treated with the compound co-treated with Dibutyl Phthalate co-treated with diisononyl phthalate co-treated with diisobutyl phthalate co-treated with butylbenzyl phthalate] results in decreased expression of MLLT11 mRNA (PMID 31199487)
- [bisphenol A co-treated with the compound co-treated with Dibutyl Phthalate] affects the methylation of MMP17 promoter (PMID 23359474)
- [the compound co-treated with Genistein] results in decreased expression of MMP9 mRNA (PMID 32533902)
- [bisphenol A co-treated with the compound co-treated with Dibutyl Phthalate] affects the methylation of MORG1 promoter (PMID 23359474)
- [bisphenol A co-treated with the compound co-treated with Dibutyl Phthalate] affects the methylation of MRPS18B promoter (PMID 23359474)
- [the compound co-treated with Genistein] results in increased expression of MSH2 mRNA (PMID 32533902)
- [the compound co-treated with Genistein] results in decreased expression of MT1 mRNA (PMID 32533902)
- 4,6-dimorpholino-N-(4-nitrophenyl)-1,3,5-triazin-2-amine inhibits the reaction [the compound results in decreased expression of MTOR mRNA] (PMID 35460826)
- 4,6-dimorpholino-N-(4-nitrophenyl)-1,3,5-triazin-2-amine inhibits the reaction [the compound results in decreased expression of MTOR protein] (PMID 35460826)
- BMS 754807 inhibits the reaction [the compound results in increased expression of MTOR mRNA] (PMID 31212184)
- BMS 754807 inhibits the reaction [the compound results in increased expression of MTOR protein] (PMID 31212184)
- the compound results in increased phosphorylation of and results in decreased expression of MTOR protein (PMID 38522500)
- Sirolimus inhibits the reaction [the compound results in increased expression of MTOR protein] (PMID 31212184)
- Verapamil inhibits the reaction [the compound results in decreased expression of MTOR mRNA] (PMID 35460826)
- Verapamil inhibits the reaction [the compound results in decreased expression of MTOR protein] (PMID 35460826)
- [bisphenol A co-treated with the compound co-treated with Diethylnitrosamine] results in increased expression of MYC mRNA (PMID 36608567)
- [bisphenol A co-treated with the compound co-treated with Diethylnitrosamine] results in increased expression of MYC protein (PMID 36608567)
- [bisphenol A co-treated with the compound] results in increased expression of MYC protein (PMID 34186418, 34910997)
- [the compound co-treated with bisphenol A co-treated with Diethylnitrosamine co-treated with Methylnitrosourea co-treated with diisopropanolnitrosamine] results in increased expression of MYC mRNA (PMID 34186418)
- [the compound co-treated with bisphenol A co-treated with Diethylnitrosamine co-treated with Methylnitrosourea co-treated with diisopropanolnitrosamine] results in increased expression of MYC protein (PMID 34186418)
- [the compound co-treated with Diethylnitrosamine co-treated with Methylnitrosourea co-treated with diisopropanolnitrosamine] results in increased expression of MYC mRNA (PMID 34186418)
- [the compound co-treated with Diethylnitrosamine co-treated with Methylnitrosourea co-treated with diisopropanolnitrosamine] results in increased expression of MYC protein (PMID 34186418)
- [bisphenol A co-treated with the compound co-treated with Dibutyl Phthalate] affects the methylation of NCAM2 promoter (PMID 23359474)
- [diethyl phthalate co-treated with the compound co-treated with Dibutyl Phthalate co-treated with diisononyl phthalate co-treated with diisobutyl phthalate co-treated with butylbenzyl phthalate] results in decreased expression of NCS1 mRNA (PMID 31199487)
- [the compound co-treated with Genistein] results in decreased expression of NDRG1 mRNA (PMID 32533902)
- [bisphenol A co-treated with the compound co-treated with Dibutyl Phthalate] affects the methylation of NDRG2 promoter (PMID 23359474)
- [diethyl phthalate co-treated with the compound co-treated with Dibutyl Phthalate co-treated with diisononyl phthalate co-treated with diisobutyl phthalate co-treated with butylbenzyl phthalate] results in decreased expression of NDRG4 mRNA (PMID 31199487)
- [diethyl phthalate co-treated with the compound co-treated with Dibutyl Phthalate co-treated with diisononyl phthalate co-treated with diisobutyl phthalate co-treated with butylbenzyl phthalate] results in decreased expression of NEFH mRNA (PMID 31199487)
- [diethyl phthalate co-treated with the compound co-treated with Dibutyl Phthalate co-treated with diisononyl phthalate co-treated with diisobutyl phthalate co-treated with butylbenzyl phthalate] results in decreased expression of NEFL mRNA (PMID 31199487)
- [diethyl phthalate co-treated with the compound co-treated with Dibutyl Phthalate co-treated with diisononyl phthalate co-treated with diisobutyl phthalate co-treated with butylbenzyl phthalate] results in decreased expression of NELL1 mRNA (PMID 31199487)
- [Dibutyl Phthalate co-treated with the compound co-treated with vinclozolin co-treated with prochloraz co-treated with procymidone co-treated with Linuron co-treated with epoxiconazole co-treated with Dichlorodiphenyl Dichloroethylene] results in decreased expression of NF1 mRNA (PMID 25607892)
- [Ascorbic Acid co-treated with Vitamin E] inhibits the reaction [the compound results in increased expression of NFE2L2 protein] (PMID 29663635, 29940330)
- Curcumin promotes the reaction [the compound results in increased expression of NFE2L2 mRNA] (PMID 26361869)
- Genistein inhibits the reaction [the compound results in decreased expression of NFE2L2 mRNA] (PMID 29328408)
- Genistein inhibits the reaction [the compound results in decreased expression of NFE2L2 protein] (PMID 29328408)
- Hesperidin inhibits the reaction [the compound results in decreased expression of NFE2L2 protein] (PMID 32050098)
- [Quercetin co-treated with the compound] results in decreased expression of NFE2L2 mRNA (PMID 35510228)
- Resveratrol promotes the reaction [the compound results in increased expression of NFE2L2 mRNA] (PMID 26361869)
- [diethyl phthalate co-treated with the compound co-treated with Dibutyl Phthalate co-treated with diisononyl phthalate co-treated with diisobutyl phthalate co-treated with butylbenzyl phthalate] results in decreased expression of NGFR mRNA (PMID 31199487)
- [the compound co-treated with Genistein] results in decreased expression of NKX2-3 mRNA (PMID 32533902)
- [Dibutyl Phthalate co-treated with the compound co-treated with vinclozolin co-treated with prochloraz co-treated with procymidone co-treated with Linuron co-treated with epoxiconazole co-treated with Dichlorodiphenyl Dichloroethylene] results in decreased expression of NLGN1 mRNA (PMID 25607892)
- [bisphenol A co-treated with the compound co-treated with Dibutyl Phthalate] affects the methylation of NLGN2 promoter (PMID 23359474)
- 4,6-dimorpholino-N-(4-nitrophenyl)-1,3,5-triazin-2-amine inhibits the reaction [the compound results in increased expression of NLRP3 mRNA] (PMID 35460826)
- 4,6-dimorpholino-N-(4-nitrophenyl)-1,3,5-triazin-2-amine inhibits the reaction [the compound results in increased expression of NLRP3 protein] (PMID 35460826)
- Verapamil inhibits the reaction [the compound results in increased expression of NLRP3 mRNA] (PMID 35460826)
- Verapamil inhibits the reaction [the compound results in increased expression of NLRP3 protein] (PMID 35460826)
- [bisphenol A co-treated with the compound co-treated with Dibutyl Phthalate] affects the methylation of NMNAT2 promoter (PMID 23359474)
- Grape Seed Extract inhibits the reaction [the compound results in increased expression of NOS2 mRNA] (PMID 26854921)
- [the compound co-treated with Oxygen] results in decreased expression of NOS3 mRNA (PMID 28576411)
- [bisphenol A co-treated with the compound co-treated with Dibutyl Phthalate] affects the methylation of NOTCH2 promoter (PMID 23359474)
- [Dibutyl Phthalate co-treated with the compound co-treated with vinclozolin co-treated with prochloraz co-treated with procymidone co-treated with Linuron co-treated with epoxiconazole co-treated with Dichlorodiphenyl Dichloroethylene] affects the expression of NOTCH2 mRNA (PMID 25607892)
- [Dibutyl Phthalate co-treated with the compound co-treated with vinclozolin co-treated with prochloraz co-treated with procymidone co-treated with Linuron co-treated with epoxiconazole co-treated with Dichlorodiphenyl Dichloroethylene] results in increased expression of NOTCH3 mRNA (PMID 25607892)
- [Dibutyl Phthalate co-treated with the compound co-treated with vinclozolin co-treated with prochloraz co-treated with procymidone co-treated with Linuron co-treated with epoxiconazole co-treated with Dichlorodiphenyl Dichloroethylene] results in decreased expression of NOTCH4 mRNA (PMID 25607892)
- [diethyl phthalate co-treated with the compound co-treated with Dibutyl Phthalate co-treated with diisononyl phthalate co-treated with butylbenzyl phthalate] results in decreased expression of NPC1 mRNA (PMID 31240115)
- [bisphenol A co-treated with the compound co-treated with Dibutyl Phthalate] affects the methylation of NPC2 promoter (PMID 23359474)
- [bisphenol A co-treated with the compound co-treated with Dibutyl Phthalate] affects the methylation of NPM1 promoter (PMID 23359474)
- [Ascorbic Acid co-treated with Vitamin E] inhibits the reaction [the compound results in increased expression of NQO1 protein] (PMID 29663635)
- [the compound co-treated with Genistein] results in increased expression of NQO1 mRNA (PMID 32533902)
- Genistein inhibits the reaction [the compound results in increased expression of NQO1 mRNA] (PMID 26316063)
- [Genistein co-treated with the compound] results in decreased expression of NR0B2 mRNA (PMID 36674726)
- [the compound co-treated with Genistein] results in increased expression of NR3C1 mRNA (PMID 32533902)
- [bisphenol A co-treated with the compound co-treated with Dibutyl Phthalate] affects the methylation of NR4A3 promoter (PMID 23359474)
- [Dibutyl Phthalate co-treated with the compound co-treated with vinclozolin co-treated with prochloraz co-treated with procymidone co-treated with Linuron co-treated with epoxiconazole co-treated with Dichlorodiphenyl Dichloroethylene] results in increased expression of NRCAM mRNA (PMID 25607892)
- [Dibutyl Phthalate co-treated with the compound co-treated with vinclozolin co-treated with prochloraz co-treated with procymidone co-treated with Linuron co-treated with epoxiconazole co-treated with Dichlorodiphenyl Dichloroethylene] results in decreased expression of NRG1 mRNA (PMID 25607892)
- [Dibutyl Phthalate co-treated with the compound co-treated with vinclozolin co-treated with prochloraz co-treated with procymidone co-treated with Linuron co-treated with epoxiconazole co-treated with Dichlorodiphenyl Dichloroethylene] results in increased expression of NRG1 mRNA (PMID 25607892)
- [Dibutyl Phthalate co-treated with the compound co-treated with vinclozolin co-treated with prochloraz co-treated with procymidone co-treated with Linuron co-treated with epoxiconazole co-treated with Dichlorodiphenyl Dichloroethylene] results in increased expression of NRXN1 mRNA (PMID 25607892)
- [Dibutyl Phthalate co-treated with the compound co-treated with vinclozolin co-treated with prochloraz co-treated with procymidone co-treated with Linuron co-treated with epoxiconazole co-treated with Dichlorodiphenyl Dichloroethylene] results in decreased expression of NRXN2 mRNA (PMID 25607892)
- [diethyl phthalate co-treated with the compound co-treated with Dibutyl Phthalate co-treated with diisononyl phthalate co-treated with diisobutyl phthalate co-treated with butylbenzyl phthalate] results in decreased expression of NRXN2 mRNA (PMID 31199487)
- [Genistein co-treated with the compound] results in increased expression of NSF mRNA (PMID 36674726)
- [bisphenol A co-treated with the compound co-treated with Dibutyl Phthalate] affects the methylation of NSG1 promoter (PMID 23359474)
- [diethyl phthalate co-treated with the compound co-treated with Dibutyl Phthalate co-treated with diisononyl phthalate co-treated with diisobutyl phthalate co-treated with butylbenzyl phthalate] results in decreased expression of NSG1 mRNA (PMID 31199487)
- [diethyl phthalate co-treated with the compound co-treated with Dibutyl Phthalate co-treated with diisononyl phthalate co-treated with diisobutyl phthalate co-treated with butylbenzyl phthalate] results in decreased expression of NSG2 mRNA (PMID 31199487)

Compound: Diethylhexyl Phthalate (MeSH D004051)
